NCF1
Type: protein
Organism: Homo sapiens
Identifier: P14598
Protein name: Neutrophil cytosol factor 1

Targets:
- NCF1 up-regulates the activity of CYBA by binding. PMID 12672956
- NCF1 up-regulates the activity of NOX3 by binding. PMID 12672956
- NCF1 is a component of Phagocyte NADPH oxidase complex (complex). PMID 37263099